Regulon: SO0072 regulon
Organism: Shewanella loihica PV-4
Source: RegPrecise 3
Regulator type: Transcription factor
Regulation mode: repressor
Size: 7 genes in 2 operons
Method: comparative genomics reconstruction; positions are relative to the first gene's start codon
Biological process: Hypothetical ABC transporter
Regulator family: GntR/Others
Regulator locus tag: Shew_3779
Regulog: SO0072 - Shewanellaceae

Regulated operons:
- SO0072-SO0073-SO0074. Site: TGTATCAATGTATTAATACA at -34 (score 7.1). Genes: SO0072 (Shew_3779): Transcriptional regulator, GntR family, YtrA subfamily; SO0073 (Shew_3778): ABC transporter, ATP-binding protein; SO0074 (Shew_3777): ABC transporter permease protein.
- PF00561-COG4555-COG1668-SO0068. Site: TGTATTAATACATTGATACA at -101 (score 7.1). Genes: PF00561 (Shew_3780): Hydrolase, alpha/beta hydrolase fold family; COG4555 (Shew_3781): Putative ABC-type Na+ transport system, ATPase component; COG1668 (Shew_3782): Predicted ABC-type Na+ efflux pump, permease component; SO0068 (Shew_3783): hypothetical protein.
